dopamine + S-adenosyl-L-methionine = N-methyl-dopamine + S-adenosyl-L-homocysteine + H(+)
Rhea reaction RHEA:80995

Left side:
- dopamine [dopaminium(1+)]: CHEBI:59905; formula C8H12NO2, charge 1; SMILES [NH3+]CCc1ccc(O)c(O)c1
- S-adenosyl-L-methionine [S-adenosyl-L-methionine zwitterion]: CHEBI:59789; formula C15H23N6O5S, charge 1; SMILES C[S+](CC[C@H]([NH3+])C(=O)[O-])C[C@H]1O[C@@H](n2cnc3c(N)ncnc32)[C@H](O)[C@@H]1O
Right side:
- N-methyl-dopamine [epinine cation]: CHEBI:231771; formula C9H14NO2, charge 1; SMILES C[NH2+]CCc1ccc(O)c(O)c1
- S-adenosyl-L-homocysteine [S-adenosyl-L-homocysteine zwitterion]: CHEBI:57856; formula C14H20N6O5S, charge 0; SMILES Nc1ncnc2c1ncn2[C@@H]1O[C@H](CSCC[C@H]([NH3+])C(=O)[O-])[C@@H](O)[C@H]1O
- H(+) [hydron]: CHEBI:15378; formula H, charge 1; SMILES [H+]
Reaction SMILES (left to right): [NH3+]CCC1=CC=C(O)C(O)=C1.C[S+](CC[C@H]([NH3+])C(=O)[O-])C[C@H]1O[C@@H](N2C=NC3=C2N=CN=C3N)[C@H](O)[C@@H]1O>>C[NH2+]CCC1=CC=C(O)C(O)=C1.NC1=NC=NC2=C1N=CN2[C@@H]1O[C@H](CSCC[C@H]([NH3+])C(=O)[O-])[C@@H](O)[C@H]1O.[H+]
Status: approved, chemically balanced.

Enzymes curated in Swiss-Prot (1 proteins, 1 organisms):
- Lophophora williamsii (Peyote) (Echinocactus williamsii): NMT1, Tyramine N-methyltransferase 1 (A0AA51VIL7; physiological direction left-to-right; experimental; PMID:38835170)

Literature: PMID:37675639, PMID:38835170
